DUSP16 (Homo sapiens): relations recorded in HumanCyc
The pairs below are inferred automatically from reactions and complexes. Any citations are for those, not for the pair itself.

DUSP16 catalyses a step that precedes the step catalysed by GALNT1 [PMID 7592619, 8690719]; GALNT10; GALNT11; GALNT12; GALNT13; GALNT14; GALNT15; GALNT16; GALNT17; GALNT18; GALNT2; GALNT3; GALNT4; GALNT5; GALNT6; GALNT7; GALNT8; GALNT9; GALNTL6; OGT [PMID 2137449]; SELENOO [PMID 30270044]; TPST1 [PMID 9501187]; TPST2.